salicylate biosynthesis II

Organism: Arabidopsis thaliana
Source: AraCyc PMN 17

Identifier: PWY-8321
Pathway class: Salicylate Biosynthesis
Linked pathways: salicylate -> volatile benzenoid biosynthesis I (ester formation); chorismate -> chorismate biosynthesis I
References: PMID 31760159

Summary:
Supporting evidence for this pathway in Arabidopsis thaliana col: This pathway is on the list of Accept-If-Predicted Pathways (AIPP) generated for the COMET project, which includes pathways that are present widely throughout the plant kingdom. The AIPP list contains pathways that are automatically accepted if they are predicted for any plant species database. However, AIPP pathways are not automatically imported into databases if they are not predicted by the Pathologic program. Summary from MetaCyc: Salicylate is an aromatic compound that is is common throughout the plant kingdom and is also found in some bacteria. Salicylate is an important phytohormone, mediating both local and systemic defense responses in plants. It induces flowering and is involved in resistance against pathogen infection through the systematic acquired resistance mechanism [PMID 12873532, 15283665]. Two pathways have been described for the biosynthesis of salicylate in plants. In Arabidopsis, the major part of salicylate is derived from isochorismate, as is the case in bacteria. However, whereas bacteria employ an EC 4.2.99.21 to catalyze the turnover of isochorismate to pyruvate and salicylate (see salicylate biosynthesis I), plants do not contain an ortholog of that enzyme. Instead, plants utilize the product of the GDG1 gene, which catalyzes ATP- and Mg2+-dependent conjugation of isochorismate with L-glutamate. The product, isochorismoyl-L-glutamate, is unstable, and could decompose spontaneously to form salicylate. However, this decomposition was found to be catalyzed by the product of the AT5G67160 gene. Together, GDG1 and AT5G67160 form a two-step metabolic pathway to produce salicylate from isochorismate [PMID 31760159]. The minor plant pathway for salicylate, which is derived from L-phenylalanine, is described in salicylate biosynthesis III.

Reaction steps:
1. chorismate <=> isochorismate (EC 5.4.4.2; ISOCHORSYN-RXN)
   enzyme: isochorismate synthase, encoded by ICS1 (AT1G74710), ICS2 (AT1G18870)
2. isochorismate + L-glutamate + ATP => isochorismoyl-L-glutamate + AMP + pyrophosphate + H+ (RXN-22683)
   enzyme: enzyme, encoded by AT5G51470, AT1G23160, AT1G48670, AT1G48690, AT1G48660
   enzyme: benzoyl-amino acid synthetase, encoded by GDG1 (AT5G13320); evidence: PMID 19189963, 16623903. Note: The PBS3/GH3.12 enzyme is a member of the acyl-adenylate/thioester-forming enzyme family, often referred to as the firefly luciferase family [PMID 12084835, 19189963]. More specifically, it belongs to a subfamily that catalyzes reactions without forming a thioester intermediate [PMID 19189963]. This enzyme has been linked to salicyclic acid accumulation and plant defense responses on the basis of pbs3 mutant phenotypes [PMID 10224270, 17468220, 19189963]. Although PBS3 does not act on salicyclic acid (or other phytohormones tested), in vitro adenylation assays reveal that this enzyme can accept a large number of acyl substrates including benzoate, 4-amino-3-hydroxybenzoate, trans-cinnamate, and others (see [PMID 19189963] for details). It shows a preference for compounds with an aromatic ring that have 4-(para-) substitutions. PBS3 can conjugate amino acids to several of these substrates in vitro with varying levels of specificity. 4-hydroxybenzoic acid (4-HBA) can be conjugated to a number of different amino acids, whereas 4-aminobenzoic acid (pABA) is only conjugated to glutamate [PMID 19189963]. The in vivo substrate(s) for PBS3 remain to be determined, but 4HBA and pABA are the most likely candidates. 4HBA, normally produced at low levels by all plants, is related to a number of biochemical pathways and processes including ubiquinone biosynthesis, specialized metabolite biosynthesis, cell wall metabolism, and plant defense responses. Meanwhile, pABA-Glu, a predicted breakdown product of folate catabolism [PMID 16623903] may also be involved in regulating plant defense by sequestering free pABA away from pathogens [PMID 19189963]. The relationship between PBS3/GH3.12 and salicylate production and signaling in plants requires further investigation. However, salicylic acid appears to negatively regulate the activity of this enzyme, most likely as a competitive inhibitor. In an in vitro assay using pABA, the IC50 for salicylate (SA) is 15 μM [PMID 19189963].
3. isochorismoyl-L-glutamate => salicylate + N-pyruvoyl-L-glutamate (RXN-22684; spontaneous)
   enzyme: enzyme, encoded by AT5G42830, AT5G38130, AT3G50290, AT5G07860, AT5G07870, AT5G07850, AT5G67150, AT5G67160, AT3G50300, AT5G23940, AT3G50280, AT5G01210, AT3G50270, AT2G39980

Genes (22): EDS16, ICS2, AT5G51470, PBS3, AT1G23160, AT1G48670, AT1G48690, AT1G48660, AT5G42830, AT5G38130, AT3G50290, AT5G07860, AT5G07870, AT5G07850, AT5G67150, EPS1, AT3G50300, PEL3, AT3G50280, AT5G01210, AT3G50270, AT2G39980
